Full-scale model of glycolysis in Saccharomyces cerevisiae (CellML model, repository ModelEngineering/ExplorerSB)

Publication: PMID 11744196, PMID 12050011

This model runs in both OpenCell and COR to replicate the published results (figure 6). The units have been checked and they are consistent. This CellML model translation is based on the curated SBML model in the BioModels database (BIOMD0000000061.xml). Note that in order to replicate figure 6 the model has to be run for at least 100 seconds first to allow all the oscillations to stabilise.
ABSTRACT: We present a powerful, general method of fitting a model of a biochemical pathway to experimental substrate concentrations and dynamical properties measured at a stationary state, when the mechanism is largely known but kinetic parameters are lacking. Rate constants and maximum velocities are calculated from the experimental data by simple algebra without integration of kinetic equations. Using this direct approach, we fit a comprehensive model of glycolysis and glycolytic oscillations in intact yeast cells to data measured on a suspension of living cells of Saccharomyces cerevisiae near a Hopf bifurcation, and to a large set of stationary concentrations and other data estimated from comparable batch experiments. The resulting model agrees with almost all experimentally known stationary concentrations and metabolic fluxes, with the frequency of oscillation and with the majority of other experimentally known kinetic and dynamical variables. The functional forms of the rate equations have not been optimized.
The original paper reference is cited below:
Full-scale model of glycolysis in Saccharomyces cerevisiae, F. Hynne, S. Dano, and P. G. Sorensen , 2001, Biophysical Chemistry , 94, 121-163. PubMed ID: 11744196

Component Glc_x_0
  values: Glc_x_0 = 24 millimolar
Component Glc_x
  values: Glc_x = 6.7 millimolar
  d(Glc_x)/dtime = inGlc - GlcTrans
Component Glc
  values: Glc = 0.573074 millimolar
  d(Glc)/dtime = 59 * GlcTrans - HK
Component G6P
  values: G6P = 4.2 millimolar
  d(G6P)/dtime = HK - (PGI + storage)
Component F6P
  values: F6P = 0.49 millimolar
  d(F6P)/dtime = PGI - PFK
Component FBP
  values: FBP = 4.64 millimolar
  d(FBP)/dtime = PFK - ALD
Component GAP
  values: GAP = 0.115 millimolar
  d(GAP)/dtime = ALD + TIM - GAPDH
Component DHAP
  values: DHAP = 2.95 millimolar
  d(DHAP)/dtime = ALD - (TIM + lpGlyc)
Component BPG
  values: BPG = 0.00027 millimolar
  d(BPG)/dtime = GAPDH - lpPEP
Component PEP
  values: PEP = 0.04 millimolar
  d(PEP)/dtime = lpPEP - PK
Component Pyr
  values: Pyr = 8.7 millimolar
  d(Pyr)/dtime = PK - PDC
Component ATP
  values: ATP = 2.1 millimolar
  d(ATP)/dtime = PK + lpPEP - (PFK + storage + HK + consum + AK)
Component ADP
  values: ADP = 1.5 millimolar
  d(ADP)/dtime = PFK + storage + HK + consum + 2 * AK - (PK + lpPEP)
Component AMP
  values: AMP = 0.33 millimolar
  d(AMP)/dtime = -AK
Component CN_x_0
  values: CN_x_0 = 5.6 millimolar
Component CN_x
  values: CN_x = 5.20358 millimolar
  d(CN_x)/dtime = inCN - lacto
Component ACA
  values: ACA = 1.48153 millimolar
  d(ACA)/dtime = PDC - (59 * difACA + ADH)
Component ACA_x
  values: ACA_x = 1.28836 millimolar
  d(ACA_x)/dtime = difACA - (lacto + outACA)
Component EtOH
  values: EtOH = 19.2379 millimolar
  d(EtOH)/dtime = ADH - 59 * difEtOH
Component EtOH_x
  values: EtOH_x = 16.4514 millimolar
  d(EtOH_x)/dtime = difEtOH - outEtOH
Component Glyc
  values: Glyc = 4.196 millimolar
  d(Glyc)/dtime = lpGlyc - 59 * difGlyc
Component Glyc_x
  values: Glyc_x = 1.68478 millimolar
  d(Glyc_x)/dtime = difGlyc - outGlyc
Component NADH
  values: NADH = 0.33 millimolar
  d(NADH)/dtime = GAPDH - (ADH + lpGlyc)
Component NAD
  values: NAD = 0.65 millimolar
  d(NAD)/dtime = ADH + lpGlyc - GAPDH
Component inGlc
  inGlc = k0 * (Glc_x_0 - Glc_x)
Component GlcTrans
  values: K2_Glc = 1.7 millimolar, K2_IG6P = 1.2 millimolar, K2_IIG6P = 7.2 millimolar, V_2m = 1014.96 flux, P2 = 1
  GlcTrans = V_2m / y_vol * Glc_x / K2_Glc / (1 + Glc_x / K2_Glc + (P2 * Glc_x / K2_Glc + 1) / (P2 * Glc / K2_Glc + 1) * (1 + Glc / K2_Glc + G6P / K2_IG6P + Glc * G6P / (K2_Glc * K2_IIG6P))) - V_2m / y_vol * Glc / K2_Glc / (1 + Glc / K2_Glc + (P2 * Glc / K2_Glc + 1) / (P2 * Glc_x / K2_Glc + 1) * (1 + Glc_x / K2_Glc) + G6P / K2_IG6P + Glc * G6P / (K2_Glc * K2_IIG6P))
Component HK
  values: K3_DGlc = 0.37 millimolar, K3_Glc = 0 millimolar, K3_ATP = 0.1 millimolar, V_3m = 51.7547 flux
  HK = V_3m * ATP * Glc / (K3_DGlc * K3_ATP + K3_Glc * ATP + K3_ATP * Glc + Glc * ATP)
Component PGI
  values: V_4m = 496.042 flux, K4_G6P = 0.8 millimolar, K4_F6P = 0.15 millimolar, K4_eq = 0.13
  PGI = V_4m * G6P / (K4_G6P + G6P + K4_G6P / K4_F6P * F6P) - V_4m * F6P / K4_eq / (K4_G6P + G6P + K4_G6P / K4_F6P * F6P)
Component PFK
  values: K5 = 0.021 millimolar2, kappa5 = 0.15, V_5m = 45.4327 flux
  PFK = V_5m * F6P^2 / (K5 * (1 + kappa5 * ATP / AMP * ATP / AMP) + F6P^2)
Component ALD
  values: K6_eq = 0.081 millimolar, K6_FBP = 0.3 millimolar, K6_DHAP = 2 millimolar, K6_GAP = 4 millimolar, K6_IGAP = 10 millimolar, V_6r = 11039.1 flux, V_6f = 2207.82 flux
  ALD = V_6f * FBP / (K6_FBP + FBP + GAP * K6_DHAP * V_6f / (K6_eq * V_6r) + DHAP * K6_GAP * V_6f / (K6_eq * V_6r) + FBP * GAP / K6_IGAP + GAP * DHAP * V_6f / (K6_eq * V_6r)) - V_6f * GAP * DHAP / K6_eq / (K6_FBP + FBP + GAP * K6_DHAP * V_6f / (K6_eq * V_6r) + DHAP * K6_GAP * V_6f / (K6_eq * V_6r) + FBP * GAP / K6_IGAP + GAP * DHAP * V_6f / (K6_eq * V_6r))
Component TIM
  values: K7_eq = 0.055, K7_DHAP = 1.23 millimolar, K7_GAP = 1.27 millimolar, V_7m = 116.365 flux
  TIM = V_7m * DHAP / (K7_DHAP + DHAP + K7_DHAP / K7_GAP * GAP) - V_7m * GAP / K7_eq / (K7_DHAP + DHAP + K7_DHAP / K7_GAP * GAP)
Component GAPDH
  values: K8_NAD = 0.1 millimolar, K8_NADH = 0.06 millimolar, K8_GAP = 0.6 millimolar, K8_BPG = 0.01 millimolar, K8_eq = 0.0055, V_8m = 833.858 flux
  GAPDH = V_8m * GAP * NAD / (K8_GAP * K8_NAD * (1 + GAP / K8_GAP + BPG / K8_BPG) * (1 + NAD / K8_NAD + NADH / K8_NADH)) - V_8m * BPG * NADH / K8_eq / (K8_GAP * K8_NAD * (1 + GAP / K8_GAP + BPG / K8_BPG) * (1 + NAD / K8_NAD + NADH / K8_NADH))
Component lpPEP
  values: k9f = 443866 second order rate constant, k9r = 1528.62 second order rate constant
  lpPEP = k9f * BPG * ADP - k9r * PEP * ATP
Component PK
  values: K10_PEP = 0.2 millimolar, K10_ADP = 0.17 millimolar, V_10m = 343.096 flux
  PK = V_10m * ADP * PEP / ((K10_PEP + PEP) * (K10_ADP + ADP))
Component PDC
  values: K11 = 0.3 millimolar, V_11m = 53.1328 flux
  PDC = V_11m * Pyr / (K11 + Pyr)
Component ADH
  values: K12_NADH = 0.1 millimolar, K12_ACA = 0.71 millimolar, V_12m = 89.8023 flux
  ADH = V_12m * ACA * NADH / ((K12_NADH + NADH) * (K12_ACA + ACA))
Component outEtOH
  outEtOH = k0 * EtOH_x
Component difEtOH
  values: k13 = 16.72 first order rate constant
  difEtOH = k13 / y_vol * (EtOH - EtOH_x)
Component lpGlyc
  values: K15_NADH = 0.13 millimolar, K15_INADH = 0.034 millimolar, K15_INAD = 0.13 millimolar, K15_DHAP = 25 millimolar, V_15m = 81.4797 flux
  lpGlyc = V_15m * DHAP / (K15_DHAP * (1 + K15_INADH / NADH * (1 + NAD / K15_INAD)) + DHAP * (1 + K15_NADH / NADH * (1 + NAD / K15_INAD)))
Component outGlyc
  outGlyc = k0 * Glyc_x
Component difGlyc
  values: k16 = 1.9 first order rate constant
  difGlyc = k16 / y_vol * (Glyc - Glyc_x)
Component outACA
  outACA = k0 * ACA_x
Component difACA
  values: k18 = 24.7 first order rate constant
  difACA = k18 / y_vol * (ACA - ACA_x)
Component lacto
  values: k20 = 0.00283828 second order rate constant
  lacto = k20 * ACA_x * CN_x
Component inCN
  inCN = k0 * (CN_x_0 - CN_x)
Component storage
  values: k22 = 2.25932 second order rate constant
  storage = k22 * ATP * G6P
Component consum
  values: k23 = 3.2076 first order rate constant
  consum = k23 * ATP
Component AK
  values: k24f = 432.9 second order rate constant, k24r = 133.333 second order rate constant
  AK = k24f * AMP * ATP - k24r * ADP^2
Component model_parameters
  values: y_vol = 59, k0 = 0.048 first order rate constant